Neurod2: innate immunity interactions
Curated in InnateDB. Organism: Mus musculus.

- Neurod2 interacts with Bcl11b (physical association; Bcl11b dna). chromatin immunoprecipitation assay, embryonic brain, PMID 26341353
- Neurod2 interacts with Cdk5r1 (physical association; Cdk5r1 dna). chromatin immunoprecipitation assay, embryonic brain, PMID 26341353
- Neurod2 interacts with Cux1 (physical association). chromatin immunoprecipitation assay, embryonic brain, PMID 26341353
- Neurod2 interacts with Fezf2 (physical association; Fezf2 dna). chromatin immunoprecipitation assay, embryonic brain, PMID 26341353
- Neurod2 interacts with Lrp8 (physical association; Lrp8 dna). chromatin immunoprecipitation assay, embryonic brain, PMID 26341353
- Neurod2 interacts with Stab2 (physical association; Stab2 dna). chromatin immunoprecipitation assay, embryonic brain, PMID 26341353